2-(4-morpholino)ethyl-1-phenylcyclohexane-1-carboxylate
Rattus norvegicus, Comparative Toxicogenomics Database, MeSH C071738

Interactions in context:
- 2-(4-morpholino)ethyl-1-phenylcyclohexane-1-carboxylate inhibits the reaction [Methamphetamine results in increased cleavage of CASP3 protein] (PMID 29297590)
- 2-(4-morpholino)ethyl-1-phenylcyclohexane-1-carboxylate inhibits the reaction [Methamphetamine results in increased expression of KCNB1 protein] (PMID 29297590)
